# pre-mRNA cleavage complex 2 protein Pcf11
KEGG ortholog K14400
Symbol: PCF11

[Pathways]
- mRNA surveillance pathway (map03015)

[Functional classification]
- KEGG Orthology (KO) > Brite Hierarchies > Protein families: genetic information processing > Transcription machinery
- KEGG Orthology (KO) > Brite Hierarchies > Protein families: genetic information processing > Messenger RNA biogenesis
- Transcription machinery > Eukaryotic type > RNA polymerase II system > Other transcription-related factors > Transcription termination factor
- Messenger RNA biogenesis > Eukaryotic type > mRNA processing factors > 3' end processing > Pre-mRNA cleavage factor IIm (CFIIm)

[Genes in model organisms]
- Homo sapiens (human): PCF11
- Mus musculus (house mouse): Pcf11
- Drosophila melanogaster (fruit fly): Pcf11
- Caenorhabditis elegans (nematode): pcf-11
- Saccharomyces cerevisiae (budding yeast): PCF11
- Arabidopsis thaliana (thale cress): AT1G66500, AT2G36480, PCFS4, AT5G43620
- Rattus norvegicus (rat): Pcf11
- Danio rerio (zebrafish): pcf11
- Schizosaccharomyces pombe (fission yeast): pcf11
- Oryza sativa japonica (Japanese rice): 4344833, 4347878

[References]
- Gross S and Moore C. Five subunits are required for reconstitution of the cleavage and polyadenylation activities of Saccharomyces cerevisiae cleavage factor I. Proc Natl Acad Sci U S A 98:6080-5 (2001) doi:10.1073/pnas.101046598
